MNXR204138: reaction in the MetaNetX namespace

Reaction: dCTP (MNXM360) + AMP (MNXM728294) = ADP (MNXM40333) + dCDP (MNXM411)
Mass and charge balanced.
Compounds:
- dCTP (MNXM360; chebi:61481), C9H12N3O13P3, charge -4, SMILES NC1=NC(=O)N([C@H]2C[C@H](O)[C@@H](COP(=O)([O-])OP(=O)([O-])OP(=O)([O-])[O-])O2)C=C1
- AMP (MNXM728294; chebi:456215), C10H12N5O7P, charge -2, SMILES NC1=NC=NC2=C1N=CN2[C@@H]1O[C@H](COP(=O)([O-])[O-])[C@@H](O)[C@H]1O
- ADP (MNXM40333; chebi:456216), C10H12N5O10P2, charge -3, SMILES NC1=NC=NC2=C1N=CN2[C@@H]1O[C@H](COP(=O)([O-])OP(=O)([O-])[O-])[C@@H](O)[C@H]1O
- dCDP (MNXM411; chebi:58593), C9H12N3O10P2, charge -3, SMILES NC1=NC(=O)N([C@H]2C[C@H](O)[C@@H](COP(=O)([O-])OP(=O)([O-])[O-])O2)C=C1

The same reaction in each source database:
- VMH ADK8: AMP + dCTP => ADP + dCDP
